L-methionine biosynthesis via de novo pathway in Escherichia coli (strain SE11)

Class: Amino-acid biosynthesis

Sub-pathway: L-methionine from L-homocysteine (MetE route)
Step 1 of 1: 5-methyltetrahydropteroyltriglutamate--homocysteine methyltransferase, gene metE (ECSE_4117), UniProt B6I4H1, EC 2.1.1.14
  5-methyltetrahydropteroyltri-L-glutamate + L-homocysteine = tetrahydropteroyltri-L-glutamate + L-methionine [RHEA:21196]
  Cofactors: Zn(2+)
  Evidence for the pathway: by sequence model

Sub-pathway: O-succinyl-L-homoserine from L-homoserine
Step 1 of 1: Homoserine O-succinyltransferase, gene metAS (ECSE_4298), UniProt B6I5M1, EC 2.3.1.46
  L-homoserine + succinyl-CoA = O-succinyl-L-homoserine + CoA [RHEA:22008]
  Location: Cytoplasm
  Evidence for the pathway: by sequence model
